NrtR regulon
Beutenbergia cavernae DSM 12333, RegPrecise 3

Biological process: NAD biosynthesis
Effector: Adenosine diphosphate ribose
Regulator family: NrtR
Regulator locus tag: Bcav_2777
Regulog: NrtR - Micrococcineae
Regulator type: Transcription factor
Regulation mode: repressor
Size: 5 genes in 1 operons
Method: comparative genomics reconstruction; positions are relative to the first gene's start codon

Regulated operons:
- nrtR-nadA-nadB-nadC-sufS. Sites: TTAGGGTTGAGTCGACTCTAA at -71 (score 4.8); ATAAGGTCACGTTCACCTTTA at -42 (score 4.3). Genes: nrtR (Bcav_2777): Nudix-related transcriptional regulator NrtR; nadA (Bcav_2776): Quinolinate synthetase (EC 4.1.99.-); nadB (Bcav_2775): L-aspartate oxidase (EC 1.4.3.16); nadC (Bcav_2774): Quinolinate phosphoribosyltransferase [decarboxylating] (EC 2.4.2.19); sufS (Bcav_2773): Cysteine desulfurase (EC 2.8.1.7).
